emamectin benzoate
Salmo salar, Comparative Toxicogenomics Database, MeSH C108024

Emamectin benzoate results in increased expression of mRNA:
- CD74, FCER2, GSTP1, HSP70, PNP, SQSTM1 (PMID 18786259)

Emamectin benzoate results in decreased expression of mRNA:
- CYP2A5, CYP2B19, NDUFA1, THBS4 (PMID 18786259)
